SERPINA5 (Homo sapiens): relations recorded in Comparative Toxicogenomics Database
Pathway Commons computed the links between genes from records about chemicals. Many just mean that two genes share a chemical or a treatment in the cited papers.

SERPINA5 has its expression controlled by NOG [PMID 27188386].
SERPINA5 has its state changed by ABCG2 [PMID 23896426, 37660740]; CA1 [PMID 17253189, 23720494]; EGF [PMID 1502195, 17253189]; ESR1 [PMID 23896426, 31689473]; GCLC [PMID 23896426]; HSPA1B [PMID 16513158, 17253189]; IFNA1 [PMID 16005709, 17253189]; IFNA13 [PMID 16005709, 17253189]; IFNG [PMID 17253189, 19306086]; IL1A [PMID 1502195, 9278552, 17253189]; IL1B [PMID 1502195, 17253189]; IL6 [PMID 16513158, 17253189, 20471814, 21333594]; LEP [PMID 10965932, 17253189]; MCOLN1 [PMID 17253189, 20864526]; MIR182 [PMID 17253189, 22045813]; MIR183 [PMID 17253189, 22045813]; MIR96 [PMID 17253189, 22045813]; MT1A [PMID 22995156, 23896426]; MT2A [PMID 20303360, 21328412, 23896426]; NBDY [PMID 17253189, 23720494]; NGB [PMID 17253189, 19154338]; PPCDC [PMID 17253189, 23720494]; PSEN1 [PMID 17253189, 21239495]; SLC11A2 [PMID 12388109, 17253189, 19306086, 22562489, 23896426, 28904291]; SLC30A1 [PMID 17253189, 18615482].
SERPINA5 has its state changed by SLC30A2 [PMID 17065149, 17126599, 17253189, 17349999, 19494234, 19496757]; SLC30A3 [PMID 17253189, 17349999]; SLC30A5 [PMID 17234632, 17253189]; SLC30A8 [PMID 16984975, 17253189]; SLC39A1 [PMID 11301334, 12888280, 14525987, 15322118, 17126599, 17253189 and 1 more]; SLC39A14 [PMID 23896426, 28904291]; SLC39A4 [PMID 12801924, 14709598, 15322118, 17126599, 17202136, 17253189]; SLC39A6 [PMID 12839489, 17126599, 17253189, 18272141]; SLC39A8 [PMID 17253189, 18390834, 22345571, 23896426, 26102734, 34822840]; SLC47A1 [PMID 23896426, 27871888]; SLC47A2 [PMID 23896426, 27871888]; TNF [PMID 7532385, 16513158, 17253189, 19306086, 22345571, 23896426]; TRPM7 [PMID 17253189, 23896426, 30770447, 32080757]; TRPV5 [PMID 17253189, 23896426, 23968883]; TRPV6 [PMID 17253189, 21146870, 23896426, 23968883].
SERPINA5 is affected by 1-naphthyl isothiocyanate [PMID 27344345]; 17alpha-ethynylestradiol [PMID 14551147]; 17beta-estradiol [PMID 15149724, 19619570, 25321415]; 2,3,7,8-tetrachlorodibenzodioxine [PMID 19619570]; 2,3-dimethoxynaphthalene-1,4-dione [PMID 17547211]; 5-fluorouracil [PMID 17039268]; BKM120 [PMID 36139627]; N(alpha)-methyl-L-tryptophan [PMID 31054353]; N-nitrosodimethylamine [PMID 17547211]; Zinc deficiency [PMID 17253189]; aflatoxin B1 [PMID 20106945, 22100608, 27153756]; all-trans-retinoic acid [PMID 23724009]; amphotericin B [PMID 28534445]; benzo[a]pyrene [PMID 22228805, 27901495, 32234424]; bis(2-ethylhexyl) phthalate [PMID 31163220]; bisphenol A [PMID 30903817]; cadmium atom; calcitriol [PMID 26485663]; copper(II) sulfate [PMID 19549813]; cyclosporin A [PMID 20106945, 25562108, 27989131]; cylindrospermopsin [PMID 24921660]; dextran sulfate [PMID 17253189]; dorsomorphin [PMID 27188386]; entinostat [PMID 26272509, 27188386]; ethanol [PMID 28986285].
SERPINA5 is affected by ethylparaben [PMID 37690743]; hydrogen peroxide [PMID 20044591]; hydroquinone O-beta-D-glucopyranoside [PMID 17103032]; kojic acid [PMID 16595896]; levonorgestrel [PMID 14551147]; nickel atom [PMID 24768652]; paracetamol [PMID 29067470]; perfluorooctanoic acid [PMID 26879310, 35266797]; silicon dioxide [PMID 25895662]; sotorasib [PMID 36139627]; tamoxifen [PMID 15149724]; temozolomide [PMID 31758290]; trametinib [PMID 36139627]; triclosan [PMID 30510588]; valproic acid [PMID 25979313, 28001369]; vorinostat [PMID 27188386].
SERPINA5 is in a complex with SEMG2.